24-Methylenecycloartanol (cpd05727) in ModelSEED biochemistry

formula C31H52O, charge 0, mass 440.0; SMILES C=C(CC[C@@H](C)[C@H]1CC[C@@]2(C)[C@@H]3CC[C@H]4C(C)(C)[C@@H](O)CC[C@@]45C[C@@]35CC[C@]12C)C(C)C; InChIKey BDHQMRXFDYJGII-UEBIAWITSA-N

Synonyms: (3beta,9beta)-24-methylene-9,19-cyclolanostan-3-ol; 24(28)-methylenecycloartanol; 24-methylene cycloartanol; 24-methylene-9beta,19-cyclo-lanostan-3beta-ol; 24-methylene-9beta,19-cyclolanostan-3beta-ol; 24-methylene-cycloartanol; 24-methylenecycloartan-3beta-ol; 9,19-Cyclolanostan-3-o1, 24-methylene-, (3beta)-

KEGG C08830; MetaCyc CPD-696; ChEBI 1307; BiGG menecyart

Consumed in:
- S-Adenosyl-homocysteine + H+ + 24-Methylenecycloartanol => S-Adenosyl-L-methionine + Cycloartenol (rxn07312, EC 2.1.1.41)
- 24-Methylenecycloartanol <=> Cycloeucalenol (rxn07313, EC 1.14.13.72)
- NADH + O2 + H+ + 24-Methylenecycloartanol + FERRICYTOCHROME-B5 <=> H2O + NAD + 4alpha-hydroxymethyl,4beta,14alpha-dimethyl-9beta,19-cyclo-5alpha-ergost-24(241)-en-3beta-ol + FERROCYTOCHROME-B5 (rxn22237, EC 1.14.13.-)
- H+ + 24-Methylenecycloartanol + Demethylated-methyl-acceptors <=> Cycloeucalenol + Methylated-methyl-acceptors (rxn23887, EC 2.1.1.-)
- NADPH + 2 O2 + 2 H+ + 24-Methylenecycloartanol => 2 H2O + NADP + Formate + Cycloeucalenol (rxn34596)
- 3 O2 + 5 H+ + 24-Methylenecycloartanol + 6 FERROCYTOCHROME-B5 <=> 4 H2O + 4alpha-carboxy-4beta,14alpha-dimethyl-9beta,19-cyclo-5alpha-ergost-24(241)-en-3beta-ol + 6 FERRICYTOCHROME-B5 (rxn42335, EC 1.14.18.M5)
- O2 + 2 H+ + 24-Methylenecycloartanol + 2 FERROCYTOCHROME-B5 <=> H2O + 4alpha-hydroxymethyl,4beta,14alpha-dimethyl-9beta,19-cyclo-5alpha-ergost-24(241)-en-3beta-ol + 2 FERRICYTOCHROME-B5 (rxn43134)
- 3 O2 + 5 H+ + 24-Methylenecycloartanol + 6 Fe(II)-[cytochrome b5] <=> 4 H2O + 4alpha-carboxy-4beta,14alpha-dimethyl-9beta,19-cyclo-5alpha-ergost-24(241)-en-3beta-ol + 6 Fe(III)-[cytochrome b5] (rxn54558)
- O2 + 2 H+ + 24-Methylenecycloartanol + 2 Fe(II)-[cytochrome b5] <=> H2O + 4alpha-hydroxymethyl,4beta,14alpha-dimethyl-9beta,19-cyclo-5alpha-ergost-24(241)-en-3beta-ol + 2 Fe(III)-[cytochrome b5] (rxn54559)